MNXR191503: nitric oxide reductase [NAD(P), nitrous oxide-forming]

Reaction: 2 nitric oxide (MNXM1107902) + NAD(P)H (MNXM162231) = NAD(P) (MNXM137) + nitrous oxide (MNXM738430) + H2O (WATER)
Not balanced or not checked.
Compounds:
- nitric oxide (MNXM1107902; chebi:16480), NO, charge 0, SMILES [N]=O
- NAD(P)H (MNXM162231; metacycM:NADH-P-OR-NOP), C21H26N7O14P2*, charge -2, SMILES [*]O[C@@H]1[C@H](O)[C@@H](COP(=O)([O-])OP(=O)([O-])OC[C@H]2O[C@@H](N3C=CCC(C(N)=O)=C3)[C@H](O)[C@@H]2O)O[C@H]1N1C=NC2=C1N=CN=C2N
- NAD(P) (MNXM137; metacycM:NAD-P-OR-NOP), C21H25N7O14P2*, charge -1, SMILES [*]O[C@@H]1[C@H](O)[C@@H](COP(=O)([O-])OP(=O)([O-])OC[C@H]2O[C@@H]([N+]3=CC=CC(C(N)=O)=C3)[C@H](O)[C@@H]2O)O[C@H]1N1C=NC2=C(N)N=CN=C21
- nitrous oxide (MNXM738430; chebi:17045), N2O, charge 0, SMILES N#[N+][O-]
- H2O (WATER; mnx:WATER), H2O, charge 0, SMILES [H]O[H]
EC numbers: 1.7.1.14 (nitric oxide reductase [NAD(P)(+), nitrous oxide-forming])

The same reaction in each source database:
- MetaCyc RXN-12112: nitrous oxide + NAD(P)+ + H2O = 2 nitric oxide + NAD(P)H + H+
- ModelSEED rxn22397 (nitric oxide reductase [NAD(P), nitrous oxide-forming]; NOR (ambiguous); RXN-12112.c; cytochrome P450nor; fungal nitric oxide reductase; nitrous oxide:NAD(P) oxidoreductase): H2O + Nitrous oxide + NAD-P-OR-NOP = H+ + 2 NO + NADH-P-OR-NOP
